Phosphorylcholine
Rattus norvegicus, Comparative Toxicogenomics Database, MeSH D010767

Effects on cell and tissue processes:
- [Carticaine affects amine metabolic process] which results in decreased abundance of Phosphorylcholine, in Schwann Cells, Cell Line, Transformed (PMID 39580065)
- [Lidocaine affects amine metabolic process] which results in decreased abundance of Phosphorylcholine, in Schwann Cells, Cell Line, Transformed (PMID 39580065)
- [furan affects membrane organization] which results in increased abundance of Phosphorylcholine, in Liver (PMID 27402187)
